Text mining of the figure suggests these Homo sapiens genes: CRAT, CROT, COASY
Text mining of the figure suggests these Mus musculus genes: Cpt2, Crat, Crot, Coasy

Caption: Coenzyme A compartmentalisation, synthesis, and sequestration. Boxes indicate pathways or individual enzymes: carnitine acyltransferases in black, transporters in grey, thioesterases in yellow, nudix hydrolases in purple, fatty acid oxidation in blue and CoA (coenzyme A) biosynthesis in red. Black text refers to metabolites. CoASH and L‐Car (highlighted green) represent free CoA and L‐carnitine, respectively. (A) Reactions included in the kinetic computational model of human liver mitochondrial fatty acid oxidation (mFAO). Red metabolites have fixed concentrations in the model. The chain‐length specificity of each of the reactions is indicated in small font below the enzyme name (e.g. C8–C16). ACOTci/cs, CoASH‐insensitive/‐sensitive ACOT; ETFred/ox, reduced/oxidised electron‐transferring flavoprotein; CPT1/2, carnitine palmitoyltransferase 1/2; CACT, carnitine acylcarnitine translocase; CrAT, carnitine acetyltransferase; Crot, crotonase; MTP, mitochondrial trifunctional protein; MSCHAD, medium‐ and short‐chain hydroxyacyl‐CoA dehydrogenase; MCKAT, medium‐chain ketoacyl‐CoA thiolase; VLCAD/MCAD/SCAD, very long‐/medium‐/short‐chain acyl‐CoA dehydrogenase. (B) Pathways investigated in this study span three compartments: the cytosol, mitochondrion, and peroxisome. ABCD, ATP‐binding cassette domain transporter; CoASY, bifunctional CoA synthase; FFA, free fatty acid; NUDT, nudix hydrolase (nucleoside diphosphate linked moiety X‐type motif); pFAO, peroxisomal fatty acid oxidation
Paper: Energetic stress in combination with impaired fatty acid oxidation induces sequestration of CoA and adaptation of CoA metabolism. Ligia Akemi Kiyuna, et al. FEBS J. 2026 Feb 07;293(12). PMC13278353, F1
Pathway figure: Coenzyme A compartmentalisation, synthesis, and sequestration
